Organism: Homo sapiens

Regulation collected from pathway and interaction resources:
- APOA1 (Apolipoprotein A-I) acts on [this complex] [CellChatDB, CellPhoneDB; PMID 27477018]
- APOA2 (Apolipoprotein A-II) acts on [this complex] [CellChatDB, CellPhoneDB; PMID 27477017]
- APOB (Apolipoprotein B-100) acts on [this complex] [CellChatDB, CellPhoneDB; PMID 27477016]
- APOE (Apolipoprotein E) acts on [this complex] [CellChatDB, CellPhoneDB; PMID 27477015]
- APP (Amyloid-beta precursor protein) acts on [this complex] [CellChatDB, CellPhoneDB; PMID 27477013]
- Signalling regulators without a cited paper, each acts on [this complex]: CLU [CellPhoneDB]

Intercellular roles and location: adhesion, cell adhesion, cell surface, cell surface ligand, plasma membrane, plasma membrane transmembrane, receptor, transmembrane

Target: TREM2+TYROBP
Identifier: complex of O43914_Q9NZC2